bcl2l16 (ZFIN:ZDB-GENE-140619-1)
GO-CAM causal activity model. Organism: Danio rerio.

Annotated activities:
- bcl2l16 acts causally upstream of or within convergent extension involved in gastrulation [mutant phenotype: PMID 23942336]
- bcl2l16 acts causally upstream of or within positive regulation of endopeptidase activity [direct assay: PMID 23942336]
- bcl2l16 acts causally upstream of or within actin filament organization [mutant phenotype: PMID 23942336]
- bcl2l16 acts causally upstream of or within positive regulation of apoptotic process [direct assay: PMID 24778760]
- bcl2l16 acts causally upstream of or within calcium import into the mitochondrion [mutant phenotype, physical interaction: PMID 23942336]
- bcl2l16 acts causally upstream of or within cell migration involved in gastrulation [mutant phenotype: PMID 23942336]
- bcl2l16 acts causally upstream of or within chordate embryonic development [mutant phenotype: PMID 23942336]
- bcl2l16 has protein binding; input bcl2l10 [physical interaction: PMID 24778760]
Other statements:
- bcl2l16 (located in mitochondrion) [direct assay: PMID 23942336]